Disease: hepatitis B
Species: Homo sapiens
Database: PhosphoSitePlus disease-associated sites

Proteins with increased modification (1):
- KRT18 (keratin 18): S53-p increased; S34-p increased; PMID 20334631
